Organism: Homo sapiens

Regulation collected from pathway and interaction resources:
1. MYC (Myc proto-oncogene protein) activates [this gene product] [SPIKE; PMID 17093053]
2. AR (Androgen receptor) regulates transcription of [this gene product] [HTRIdb; PMID 20610535]
3. Binding partners, no direction known: LMO4 [HPRD, SPIKE; PMID 15231748]; NBPF3 [HPRD, SPIKE; PMID 16189514, 17145710]; TSEN34 [HINT, HPRD; PMID 33961781, 34584079, 37028420, 37231152, 37231153, 37770519, 15109492]

Intercellular roles and location: intracellular

Target: TSEN15
Identifier: Q8WW01
Protein name: tRNA-splicing endonuclease subunit Sen15